Traf3ip2 (MGI:MGI:2143599)
Organism: Mus musculus
Type: Gene Ontology causal activity model

Annotated activities:
- Traf3ip2 acts causally upstream of or within immunoglobulin production [mutant phenotype: PMID 15485634]
- Traf3ip2 acts causally upstream of or within humoral immune response [mutant phenotype: PMID 15485634]
- Traf3ip2 acts causally upstream of or within B cell apoptotic process [mutant phenotype: PMID 15485634]